# Potassium benzoate (NF)
KEGG drug D05576

## Properties
  Formula: C7H5O2. K
  Exact mass: 159.9927
  Mol weight: 160.21

## Efficacy
  Pharmaceutic aid (preservative)

## Cross-references
  CAS: 582-25-2
  PubChem: 47207240
  LigandBox: D05576
  NIKKAJI: J43.329B
